Organisms with evidence: Agrobacterium tumefaciens (strain T37)
Source: MetaCyc
The source copy stores no step order; order and directions below are inferred from shared metabolites.

Reactions in order:
1. L-ornithine + 2-oxoglutarate + NADPH + H+ => ornaline + NADP+ + H2O (EC 1.5.1.-)
   enzyme: ornaline synthase [Agrobacterium tumefaciens (strain T37)], encoded by nos (P00386)
2. L-arginine + 2-oxoglutarate + NADPH + H+ => D-nopaline + NADP+ + H2O (EC 1.5.1.19)
   enzyme: D-nopaline synthase [Agrobacterium tumefaciens (strain T37)], encoded by nos (P00386)

Genes (1): nos

This is the pathway 2-oxoglutarate-derived opine biosynthesis

Identifier: PWY-8451
Pathway class: Opine Biosynthesis
Expected taxonomic range: Rhizobium/Agrobacterium group
